poln (ZFIN:ZDB-GENE-100917-1)
GO-CAM causal activity model. Organism: Danio rerio.

Annotated activities:
- poln has DNA polymerase activity [direct assay: PMID 26269593]
- poln acts causally upstream of or within translesion synthesis [direct assay: PMID 26269593]
- poln acts causally upstream of or within DNA strand elongation [direct assay: PMID 26269593]
- poln acts causally upstream of or within error-free translesion synthesis [direct assay: PMID 26269593]
- poln has not exonuclease activity [direct assay: PMID 26269593]